# BFAR
Type: protein
Organism: Homo sapiens
Identifier: Q9NZS9
Protein name: Bifunctional apoptosis regulator

Targets:
- BFAR down-regulates CASP8 by binding. PMID 11733517
- BFAR destabilizes TMBIM6 by polyubiquitination. PMID 21068390